FOS (Homo sapiens): relations recorded in Comparative Toxicogenomics Database
Gene-to-gene relations here were derived automatically, often by joining two papers through a shared chemical. They need not mean that one gene acts on the other.

FOS changes the state of CXCL8 [PMID 31639410].
FOS controls expression of ADAM17 [PMID 23791922]; AGT [PMID 17214612, 19211927]; CDKN1A; CP; CXCL8 [PMID 7510691, 16197369, 16809637, 16846747]; CYP7A1 [PMID 30709899]; DPYD; EGF; FAS [PMID 19720122]; FASLG [PMID 8612134, 9395475, 10570264, 10970869, 19720122]; MIR122 [PMID 23791922]; SPP1 [PMID 17360982]; TREX1 [PMID 23578789].
FOS has its expression controlled by AR [PMID 15466214]; CAT [PMID 9525474]; CREB1 [PMID 15466214]; EGF [PMID 7588619, 7889942, 8386592, 11145955, 11988758, 15542774 and 6 more]; EIF2AK2 [PMID 27718290]; ESR1 [PMID 25616260]; F2; FGF2; G3BP1 [PMID 32406909]; GPER1 [PMID 15090535, 19153601, 20875696, 22552965, 25616260]; HRH2 [PMID 9187264]; IL1B; JUN [PMID 2115122, 2122257, 2498806, 2839774]; MAPK1 [PMID 1460037, 1535827, 7568005, 7889942, 9595433, 10493750 and 1 more]; MAPK3 [PMID 1460037, 1535827, 7568005, 7889942, 9595433, 10493750 and 2 more]; MAPK7 [PMID 19716839]; MEN1 [PMID 15090535]; NOG [PMID 27188386]; SLC6A3 [PMID 12112414]; SMARCA2 [PMID 19609353]; SMARCA4 [PMID 19609353]; SOD2 [PMID 10464329]; TGFA [PMID 7588619, 7889942, 8386592, 11145955, 11988758, 15564374 and 4 more]; TGFB1 [PMID 30165855]; TGFB3 [PMID 26224478].
FOS has its expression controlled by TNF [PMID 30096344]; TNFSF11.
FOS has its state changed by ABCB1 [PMID 15112361, 21857970]; ABCC1 [PMID 12018890, 18822310, 23052202]; ABCG2 [PMID 24015267, 37660740]; ADIPOQ [PMID 17157789, 19081562]; AKR1C3 [PMID 17157789, 19010312, 20036328]; ALDH1A1 [PMID 27793605, 30709899]; ALDH1A2 [PMID 10862743, 12547725, 16166285, 16368932, 16818722, 16982809 and 4 more]; ALDH1A3 [PMID 16207763, 16836633, 17473173, 17526768, 18831967, 21138835 and 1 more]; AQP7 [PMID 11972053, 32406909]; AQP9 [PMID 11972053, 15336539, 16968895, 18822310, 19100828, 19341753 and 3 more]; AS3MT [PMID 28537708, 32406909]; BMP15 [PMID 17157789, 22366471]; BMP2 [PMID 17157789, 23313114]; CGA [PMID 17157789, 19501113, 20378682, 22451503]; CGB3 [PMID 8263139, 17157789, 18191855, 19368227, 20130263, 22429990 and 2 more]; CGB5 [PMID 8263139, 17157789, 18191855, 19368227, 20130263, 22429990 and 2 more]; CGB8 [PMID 8263139, 17157789, 18191855, 19368227, 20130263, 22429990 and 2 more]; COMT [PMID 15288375, 17157789]; CSF3 [PMID 18822310, 22940758]; CTSL [PMID 23968587, 32406909]; CYP17A1 [PMID 15562394, 15640159, 15666818, 15934942, 16030167, 25969534 and 1 more]; CYP19A1 [PMID 9435150, 16024248, 16030167, 16054388, 16569475, 17157789 and 4 more]; CYP1A1 [PMID 17157789, 31374317]; CYP1B1 [PMID 15322261, 19666078]; CYP26A1 [PMID 18059332, 30709899].
FOS has its state changed by CYP26B1 [PMID 29379198, 30709899]; CYP2C19 [PMID 9714305, 17157789]; CYP2D6 [PMID 21402134, 23791922]; CYP2E1 [PMID 15051535, 23791922]; CYP3A4 [PMID 21402134, 23791922]; CYP3A5 [PMID 21402134, 23791922]; EGR1 [PMID 29787794]; ESR1 [PMID 16061840, 17157789, 24015267, 31689473]; ESRRA [PMID 17157789, 20351196]; F2 [PMID 2125206, 22561169]; FGF8 [PMID 17157789]; FGF9 [PMID 17157789, 22798350]; FSHB [PMID 8263139, 17028438, 17157789, 18535249, 19081562, 19501113 and 12 more]; GCLC [PMID 24015267]; GDF9 [PMID 17157789, 22366471]; GSTO1 [PMID 16930657, 32406909]; HCAR2 [PMID 16386710, 30709899]; HCAR3 [PMID 16386710, 30709899]; HMOX1 [PMID 21660147, 30709899]; HSD17B1 [PMID 16054388, 17157789, 18855374, 25969534]; HSD17B12 [PMID 16166196, 17157789, 17280614, 17641292]; HSD17B2 [PMID 16054388, 17157789, 25969534]; HSD17B4 [PMID 16054388, 17157789, 25969534]; HSD17B7 [PMID 16054388, 17157789]; IGF1 [PMID 17157789, 17656051, 19081562, 21239528, 21315524, 22798350 and 2 more].
FOS has its state changed by IGF2 [PMID 17157789, 24055520]; IL1B; IL6 [PMID 22561169, 24576911]; LEP [PMID 10965932, 22561169]; LHB [PMID 8263139, 17157789, 19394185, 23433069]; MAPK1 [PMID 7588633, 7816602, 10617617, 11739397, 12134156, 12972619 and 13 more]; MAPK3 [PMID 7588633, 7816602, 10617617, 11739397, 12134156, 12972619 and 14 more]; MPO [PMID 1666626, 23791922]; MT1A [PMID 22995156, 24015267]; MT2A [PMID 20303360, 21328412, 24015267]; NAMPT [PMID 17157789, 23315983]; PNP [PMID 12928150, 19248796, 32406909]; PPARG [PMID 30709899]; PRL [PMID 2943108, 12650681, 17157789]; PTGDS [PMID 16386710, 30709899]; PTGS1 [PMID 16386710, 30709899]; RDH10 [PMID 16982809, 30709899]; SDR16C5 [PMID 27793605, 30709899]; SLC11A2 [PMID 12388109, 22561169, 22562489, 23764342, 24015267, 28904291]; SLC22A1 [PMID 21857970, 24947867]; SLC2A1 [PMID 17064664, 18822310]; SLC30A10 [PMID 22561169, 22926781, 24576911, 26628504, 28860195]; SLC39A14 [PMID 22561169, 24015267, 24576911, 28860195, 28904291]; SLC39A8 [PMID 22345571, 24015267, 26102734, 34822840]; SLC40A1 [PMID 22178646, 22561169].
FOS has its state changed by SLC47A1 [PMID 24015267, 27871888]; SLC47A2 [PMID 24015267, 27871888]; SLCO1A2 [PMID 21857970, 24947867]; SLCO1B1 [PMID 16479312, 21857970, 24947867, 32406909]; SLCO1B3 [PMID 21857970, 24947867]; SLCO2A1 [PMID 21857970, 24947867]; SLCO2B1 [PMID 21857970, 24947867]; SLCO5A1 [PMID 21857970, 24947867]; STS [PMID 16054388, 25969534]; SULT1E1 [PMID 17157789]; TF [PMID 8782865, 22561169]; TGFB1 [PMID 17157789, 18635743]; TNF [PMID 16030167, 17157789, 22345571, 24015267]; TRPM7 [PMID 24015267, 32080757]; TRPV5 [PMID 23968883, 24015267]; TRPV6 [PMID 21146870, 22561169, 23968883, 24015267].
FOS is affected by (+)-Pimaric acid [PMID 22705379]; (+)-catechin [PMID 23706674]; (-)-anisomycin [PMID 12660819, 18241849]; (-)-citrinin [PMID 19361540]; (-)-demecolcine [PMID 23649840]; (-)-ephedrine [PMID 12730611]; (-)-epigallocatechin 3-gallate [PMID 12663506, 22079256]; (20S)-ginsenoside Rh1 [PMID 16204943]; (E)-ascladiol [PMID 27913847]; (E)-roxithromycin [PMID 32454074]; 1,1,1-Trichloro-2-(o-chlorophenyl)-2-(p-chlorophenyl)ethane [PMID 34167450]; 1,2-naphthoquinone [PMID 24067727]; 1-(5-Isoquinolinesulfonyl)-2-Methylpiperazine [PMID 10381381]; 1-chloro-2,4-dinitrobenzene [PMID 20146380, 25236440]; 1-nitropyrene [PMID 21540303]; 15-deoxy-delta(12,14)-prostaglandin J2 [PMID 11457450]; 17alpha-ethynylestradiol [PMID 14976129, 16174780, 17555576, 17942748, 18936297, 19400957 and 5 more]; 17beta-estradiol [PMID 2118345, 7497467, 9094091, 9607780, 10326862, 10478842 and 48 more]; 17beta-hydroxy-5alpha-androstan-3-one [PMID 15466214]; 2,2',4,4',5,5'-hexachlorobiphenyl [PMID 20638727]; 2,3,7,8-tetrachlorodibenzodioxine [PMID 8917696, 10478842, 10620335, 10692565, 12377990, 15034205 and 14 more]; 2,4,6-trinitrotoluene [PMID 11409192]; 2,4-dinitrotoluene [PMID 11409192, 16705839]; 2,6-dinitrotoluene [PMID 16705839]; 2-(2-amino-3-methoxyphenyl)chromen-4-one [PMID 10712238, 11889192, 15090535, 15322261, 15466214, 18982426 and 13 more].
FOS is affected by 2-amino-3-hydroxypyridine [PMID 31967339]; 2-tert-butylhydroquinone [PMID 24830941]; 22-Hydroxycholesterol [PMID 19426978]; 3',5'-cyclic AMP [PMID 10711420]; 3,3',4,4',5-pentachlorobiphenyl [PMID 35618242]; 4,4'-dihydroxystilbene [PMID 19496085]; 4-DAMP(1+) [PMID 11128034]; 4-hydroxynon-2-enal [PMID 12419474]; 4-nonylphenol [PMID 24308608]; 4-octylphenol [PMID 24308608]; 5-aza-2'-deoxycytidine [PMID 17145863]; 5-chloro-7-iodoquinolin-8-ol [PMID 29966605]; 5-fluorouracil [PMID 15205334, 17039268]; 9-Methoxycamptothecin [PMID 23369935]; AH23848 [PMID 19407222]; Arsenic [PMID 11032763]; Arsenic Trioxide [PMID 11678611, 12749819, 14682389, 18822310, 19410645, 19444595 and 9 more]; Atropine [PMID 21787676]; Bay-K-8644 [PMID 7531829, 7534335, 16188231]; Benzo[k]fluoranthene [PMID 12799773]; Benzoyl peroxide [PMID 9142553]; Chitosamine [PMID 19375915]; Cinobufagin [PMID 35447139]; Copper [PMID 16246896, 16391388, 17032174, 20971185, 24690739, 25167922 and 2 more]; DDE [PMID 27589886].
FOS is affected by DDT [PMID 14604893, 23684557, 25014179, 28263910, 30207508]; Delta(9)-tetrahydrocannabinol [PMID 7919180, 10521585, 12821175, 18454173, 29691375, 30742662 and 1 more]; Destruxin B [PMID 22465936]; Dimaprit [PMID 9187264]; Dioxins [PMID 18329192]; Enterolactone [PMID 19167446]; Glucosamine [PMID 19375915]; Glucose [PMID 18180316]; Glyphosate [PMID 31295307, 35897073, 36332718]; Indeno[1,2,3-cd]pyrene [PMID 32251684]; L-selenocysteine [PMID 14572605]; Lactic Acid [PMID 30851411]; Licochalcone B [PMID 33647349]; Lithium [PMID 21092101]; Manganese [PMID 17043766, 22561169]; MeIQx [PMID 20816883]; Midecamycin [PMID 32454074]; Muconic dialdehyde [PMID 9111208]; N(alpha)-methyl-L-tryptophan [PMID 31054353]; N-Nitrosopyrrolidine [PMID 32234424]; N-[2-(4-bromocinnamylamino)ethyl]isoquinoline-5-sulfonamide [PMID 10864209, 31068361]; N-acetyl-L-cysteine [PMID 8853906, 9043100, 9525474, 14623829, 20654705, 23824011]; N-benzyloxycarbonyl-L-leucyl-L-leucyl-L-leucinal [PMID 20551291]; N-methyl-4-phenylpyridinium [PMID 14724376, 31381935]; N-phenylthiourea [PMID 18003792].
FOS is affected by Nicotine [PMID 11425648, 15857624, 16251992, 16690037, 17003101, 17151781 and 5 more]; Nodularin [PMID 27061667]; Nonylphenol [PMID 26224478]; PP2 [PMID 15090535]; Pentoxifylline [PMID 18851957]; PhIP [PMID 20816883, 23313794]; Polystyrenes [PMID 25102311]; Resveratrol [PMID 10843709, 11889192, 12663506, 14623829, 15542774, 16761963 and 8 more]; S-(1,2-dichlorovinyl)-L-cysteine [PMID 35811015]; SB 203580 [PMID 12547826, 15322261, 18982426, 21219922, 26814129, 27393034 and 1 more]; SB-202190 [PMID 12547826, 22020770, 23791922]; SU5402 [PMID 16188231]; Selegiline [PMID 14724376]; Silver [PMID 24462830, 26014281, 27131904]; Tanshinone I [PMID 16009009]; Tetrachlorobisphenol A [PMID 33582643, 36190352]; Trolox [PMID 12112414]; U0126 [PMID 12547826, 17003101, 18822310, 19361540, 19716839, 21219922 and 3 more]; Ursonic acid [PMID 31790661]; Verapamil [PMID 12730611]; Vitamin D metabolite [PMID 20368581]; Xanthatin [PMID 23824011]; Zinc deficiency [PMID 7860645, 16373669, 16472982, 18593933]; acebutolol [PMID 12730611]; acetaldehyde [PMID 7945571, 12065697, 12217933, 23416264].
FOS is affected by acetylsalicylic acid [PMID 20457246]; acrivastine [PMID 12730611]; acrolein [PMID 32699268, 32845096]; acrylamide [PMID 32763439]; acrylonitrile [PMID 16173056]; actinomycin D [PMID 10381381]; afimoxifene [PMID 15072547, 19153601, 19901195, 19935718]; aflatoxin B1 [PMID 19770486, 20106945, 25378103, 27153756, 33354967]; all-trans-retinoic acid [PMID 10748128, 12969142, 15790450, 17045167, 23724009, 30709899]; allopurinol [PMID 12730611]; alpha phellandrene [PMID 25075043]; alpha-naphthoflavone [PMID 10478842]; alpha-pinene [PMID 32699268]; aluminium oxide [PMID 15585240]; amiloride [PMID 12730611]; amiodarone [PMID 19774075, 36586010]; amphetamine [PMID 2118661, 8298093, 8864302, 10904129, 11031079, 11494405 and 12 more]; andrographolide [PMID 19426720]; anthra[1,9-cd]pyrazol-6(2H)-one [PMID 22020770, 24469321, 24967690]; antimonite [PMID 32076005]; antimycin A [PMID 33512557]; apigenin [PMID 15322261, 22634262]; arachidonic acid [PMID 8764118, 10864209, 15878913, 16704987, 19720122, 20551291]; aristolochic acid A [PMID 33212167]; arsenite(3-) [PMID 31646340, 32076005, 32406909, 34425169].
FOS is affected by atrazine [PMID 11678611, 25616260, 27614199, 29505797]; avobenzone [PMID 31016361]; azaspiracid [PMID 28939011]; azathioprine [PMID 22623647, 23958494]; azithromycin [PMID 32454074]; bathocuproine disulfonic acid [PMID 15477007, 17032174]; bazedoxifene [PMID 19914376]; beclomethasone [PMID 9797757]; benzene [PMID 12928149, 15050406, 21325737, 33064461]; benzo[a]pyrene [PMID 12799773, 15034205, 18061397, 20106945, 20511593, 20624995 and 5 more]; benzo[a]pyrene diol epoxide I [PMID 19428948, 20018196, 20382639, 27694624]; benzofurans [PMID 30696844]; benzophenone [PMID 24308608]; beta-naphthoflavone [PMID 8375015, 32151702]; bezafibrate [PMID 17360982]; bicalutamide [PMID 15466214]; birabresib [PMID 35486664]; bis(2-ethylhexyl) phthalate [PMID 28085963, 29505797, 31163220]; bisphenol A [PMID 9607780, 10706531, 12021184, 20170705, 20826375, 20875696 and 17 more]; bucladesine [PMID 7798212, 9187264]; bufalin [PMID 10712238]; bupropion [PMID 12112414]; butan-1-ol [PMID 29432896]; butanal [PMID 26079696]; butylated hydroxyanisole [PMID 8375015].
FOS is affected by cadmium atom [PMID 10711420, 11032763, 11738272, 14499349, 16439709, 16624402 and 10 more]; cadmium dichloride [PMID 7564105, 9043100, 9044050, 9417049, 9650640, 10637132 and 20 more]; cadmium sulfate [PMID 10362023, 21783983]; calcitriol [PMID 16002434, 21592394]; calyculin a [PMID 7963561, 25270620]; cannabidiol [PMID 27918106]; cannabidiolic acid [PMID 27530354, 30496661]; capsaicin [PMID 9580328, 19502594, 21462327]; carbamazepine [PMID 24752500]; carbaryl [PMID 11226373, 27829164]; chelator [PMID 30911355]; chenodeoxycholic acid [PMID 8631127]; chloropicrin [PMID 26352163, 28476498]; chlorpropamide [PMID 12730611]; chromium atom [PMID 11032763]; chrysene [PMID 12799773]; chrysin [PMID 15322261]; cinnamaldehyde [PMID 17510524]; cisplatin [PMID 16082193, 18172885, 19383537, 19428948, 19710391, 19833167 and 4 more]; clarithromycin [PMID 32454074]; clotrimazole [PMID 10223459]; cobalt atom [PMID 14971665]; cobalt dichloride [PMID 19320972, 22202117]; cobalt(2+) sulfate [PMID 10362023]; cocaine [PMID 2118661, 10415707, 10632609, 10904129, 10943692, 11172061 and 25 more].
FOS is affected by copper(II) chloride [PMID 17211630]; copper(II) oxide [PMID 22077320]; copper(II) sulfate [PMID 10362023, 19549813, 25216733]; coumestrol [PMID 19167446]; crocidolite asbestos [PMID 7743507, 8386370, 9242432, 9705890, 10516208, 12154012 and 7 more]; curcumin [PMID 15713895, 17999991, 23452621]; cyclic ether [PMID 11774303]; cycloheximide [PMID 9094091, 9417049, 9650640, 15090535]; cyclosporin A [PMID 20106945, 21632981, 23958496, 25562108, 27989131]; cylindrospermopsin [PMID 23726867, 24921660]; daidzein [PMID 17142977]; daidzein 7-O-beta-D-glucoside [PMID 17142977]; dehydroepiandrosterone [PMID 25969534]; deoxynivalenol [PMID 15371230, 15681167, 19360757, 22968694, 33309878, 35314294]; dexamethasone [PMID 25047013, 34464682]; diallyl trisulfide [PMID 25927362]; diclofenac [PMID 12730611, 24752500]; dieckol [PMID 33164846]; dieldrin [PMID 23041725, 31068361]; diethyl maleate [PMID 10915739, 33545341]; diflunisal [PMID 12730611]; dimethylarsinic acid [PMID 23192986]; dimethylarsinous acid [PMID 23876855]; dinophysistoxin 1 [PMID 28939011]; dioxygen [PMID 17914565, 23452621, 24236059, 25281567].
FOS is affected by diphenylcyclopropenone [PMID 25236440]; dipyridamole [PMID 12730611]; disodium selenite [PMID 16542727, 18175754, 18449455, 28757135]; disulfiram [PMID 24690739]; dopamine [PMID 12112414]; dorsomorphin [PMID 27188386]; doxorubicin [PMID 15205334, 16900372, 21040762, 22712078, 26320837, 29803840 and 1 more]; ebselen [PMID 14572605]; endosulfan [PMID 26722802]; entinostat [PMID 26272509]; erythromycin A [PMID 32454074]; estrogen [PMID 25014179]; ethanol [PMID 29432896]; etoposide [PMID 10711420, 23824011]; famotidine [PMID 9187264]; farnesyl pyrophosphate [PMID 16005304]; fenthion [PMID 21538558]; ferrosoferric oxide [PMID 30098274]; fisetin [PMID 31044527]; flecainide [PMID 12730611]; fluoxetine [PMID 17033635, 18836303]; flurbiprofen [PMID 10864209]; folic acid [PMID 2566606, 7922267, 28752528]; formaldehyde [PMID 9149109, 17938736, 20655997, 28937961]; fotemustine [PMID 23578789].
FOS is affected by fulvestrant [PMID 10478842, 15072547, 17125913, 20875696, 25616260, 30682495 and 3 more]; gefitinib [PMID 36190352]; genistein [PMID 15090535, 15289156, 23019147, 23452621, 26865667, 29458080]; geraniol [PMID 27683099]; ginsenoside Re [PMID 16204943]; ginsenoside Rg1 [PMID 16204943]; gold molecular entity [PMID 30096344, 34973136]; hemin [PMID 10381381]; heparin [PMID 9083085]; histamine [PMID 9187264]; hydrogen peroxide [PMID 8853906, 10469363, 12361705, 12419474, 14623829, 18086661 and 3 more]; hydroquinone [PMID 15452088, 23791922]; iodoform [PMID 12730611]; ionomycin [PMID 9580328, 15477007, 15705907]; iprodione [PMID 16696176]; irinotecan [PMID 15956246, 16432164]; iron dichloride [PMID 35984750]; iron(III) nitrilotriacetate [PMID 10381381]; isobutanol [PMID 29432896]; josamycin [PMID 32454074]; kaempferol [PMID 15322261]; lead nitrate [PMID 14971657]; lead(0) [PMID 28903495]; leflunomide [PMID 28988120]; lipopolysaccharide [PMID 9122163, 12057914, 14572605, 18180316, 24967690, 27339419 and 3 more].
FOS is affected by luteolin [PMID 15322261, 16343431]; luteolin 7-O-beta-D-glucoside [PMID 31381935]; lycopene [PMID 16886892]; mebendazole [PMID 12730611]; menadione [PMID 19273458]; mercury dichloride [PMID 9463523, 10362023, 16507785]; metformin [PMID 20590612]; methotrexate [PMID 24444433]; methyl methanesulfonate [PMID 23649840]; methylarsonic acid [PMID 23192986]; methylarsonous acid [PMID 25177542]; methylisothiazolinone [PMID 31629900]; methylmercury chloride [PMID 20061341, 23458150, 28001369, 31378766]; methylphenidate [PMID 12112414, 12699766, 19931852, 21753012]; microcystin-LR [PMID 23891578, 28062358, 34863901]; morphine [PMID 12934646, 22258905, 32319158]; mycophenolic acid [PMID 12730611]; nabumetone [PMID 12730611]; naphthalene [PMID 14595851]; naphthoquinone [PMID 23811387]; nefazodone [PMID 27288927]; neurotensin [PMID 17000667]; nickel atom [PMID 12540486, 14971665]; nickel subsulfide [PMID 11504688, 24952340]; nickel sulfate [PMID 16780908, 19131640].
FOS is affected by niclosamide [PMID 26792726]; nifedipine [PMID 16188231]; nilotinib [PMID 23883479]; nimodipine [PMID 12730611]; obeticholic acid [PMID 27939613]; ochratoxin A [PMID 17316727, 19237604, 23358140, 30763683, 37162024]; okadaic acid [PMID 7963561, 28939011]; oligomycin [PMID 32368861]; organoselenium compound [PMID 25167922]; oxotremorine M [PMID 11128034]; ozone [PMID 32699268, 32845096, 35430440]; p-chloromercuribenzoic acid [PMID 27188386]; palytoxin [PMID 19716839]; paracetamol [PMID 10915739, 11264010, 11752693, 11896290, 12540782, 12958197 and 8 more]; paraoxon [PMID 21787676]; paraquat [PMID 10464329]; pentachlorophenol [PMID 12724925]; perfluorooctane-1-sulfonic acid [PMID 17390077, 20127074, 27153767, 29458080]; perfluorooctanoic acid [PMID 25868421, 27589886, 27614199]; peroxynitrous acid [PMID 14572605]; pesticide [PMID 21538558]; phorbol 13-acetate 12-myristate [PMID 1932749, 7564102, 7963561, 8386370, 8631129, 9067545 and 36 more]; phylloquinone [PMID 19273458]; piperine [PMID 15531295, 21354279]; pirinixic acid [PMID 17360982].
FOS is affected by poly(ethylene) [PMID 15585240]; polychlorobiphenyl [PMID 21334430]; potassium chromate [PMID 22079256]; progesterone [PMID 16175315, 18556351, 18692832, 20660070]; promegestone [PMID 19609353]; propan-2-ol [PMID 22020770]; propanal [PMID 26079696]; prostaglandin E2 [PMID 10864209]; protoporphyrin [PMID 10381381]; puerarin [PMID 17142977]; pyrimethamine [PMID 12730611]; pyrrolidine dithiocarbamate [PMID 7539260, 15477007, 17032174]; quercetin [PMID 15090535, 16082193, 18982426, 20551291, 21308698, 21632981 and 3 more]; quinolin-8-ol [PMID 21632981]; quinomethionate [PMID 15387888]; reactive oxygen species [PMID 12361705]; ritonavir [PMID 15504750]; rotenone [PMID 19900598, 32368861]; rottlerin [PMID 20599481]; sclareol [PMID 33164868, 33423118]; selenomethionine [PMID 14572605]; selumetinib [PMID 31790661]; sertraline [PMID 24865413]; silicon dioxide [PMID 19073995, 21540303, 21602193, 22300531, 22431001, 23806026 and 3 more]; silver molecular entity [PMID 30096344].
FOS is affected by silver(1+) nitrate [PMID 10362023]; simvastatin [PMID 12753293, 12963647, 16005304]; sodium arsenite [PMID 3412774, 9710602, 10910055, 11353140, 12076508, 12210719 and 19 more]; sodium chloride [PMID 19463813, 23634900]; sodium dodecyl sulfate [PMID 31734321]; spiramycin II [PMID 32454074]; stilben-4-ol [PMID 19496085]; styrene [PMID 15212811]; tamoxifen [PMID 17157789, 17555576, 19095770, 19400957, 19432593]; taurolithocholic acid [PMID 18164257]; tebufenpyrad [PMID 33512557]; terbufos [PMID 21538558]; tert-butyl hydroperoxide [PMID 12419474, 15105052, 18804290, 27509014]; testosterone [PMID 20810896, 21592394]; tetrachloroethene [PMID 16010555]; tetrathiomolybdate(2-) [PMID 37290678]; thalidomide [PMID 20525221]; thapsigargin [PMID 21694771, 29453283]; thimerosal [PMID 16870260]; titanium dioxide [PMID 19695317, 23409001, 30012374, 30098274, 34973136]; toluene [PMID 33064461]; torcetrapib [PMID 23228038]; transplatin [PMID 19383537]; triacsin C [PMID 16704987]; troglitazone [PMID 11401521, 11687581, 17569031, 19140230, 19631733].
FOS is affected by tubocurarine [PMID 11425648]; tungsten molecular entity [PMID 14971665, 28666766]; tunicamycin [PMID 33545341]; tyrphostin AG 1478 [PMID 15090535, 19749156, 19935718, 25616260]; uranium atom [PMID 14971665]; urethane [PMID 16289808, 18465119, 28818685]; valproic acid [PMID 9098922, 24383497, 26272509, 28001369, 28853863, 29154799 and 1 more]; vanadyl sulfate [PMID 16330358]; volatile organic compound [PMID 32699268]; wortmannin [PMID 31068361, 33582643, 36190352]; zinc dichloride [PMID 22202117]; zinc protoporphyrin [PMID 10381381]; zinc sulfate [PMID 10362023]; zoledronic acid [PMID 24714768].
FOS is in a complex with CCND1; CDKN1A; CXCL12; CXCL8; CYP1A2; CYP2C9; CYP7A1; DPYD; ESR1; ESR2; G3BP1; IVL; JUN [PMID 7816143, 8628277, 9334186, 9443941, 9510247, 9732876 and 8 more]; MIR122; MIR21; MMP1; MYC; NQO1; PTGS2; PTPRO; SPP1.